Dichlorodiphenyl Dichloroethylene
Micropterus salmoides, Comparative Toxicogenomics Database, MeSH D003633

Dichlorodiphenyl Dichloroethylene affects the expression of mRNA:
- AR, CYP19A1A, ESR1, ESR2A, ESR2B, NR5A1 (PMID 16707152)
- APOA-IV4, ARFGEF2, C1R, RENBP, SLPI (PMID 27391359)

Dichlorodiphenyl Dichloroethylene results in decreased expression of mRNA:
- AR, CTSD, TRF (PMID 12470818)
- CYP19A1A, CYP1A (PMID 16765462)

Dichlorodiphenyl Dichloroethylene results in increased expression of mRNA:
- STAR (PMID 16765462)
